Pathway figure: Proposed model of Hippo signalling pathway in organ size control in woodland strawberry (Fragaria vesca)
Paper: The Ste20 Homologue FvM4K1 Regulates Organ Size via Hippo Signalling Pathway in Woodland Strawberry (Fragaria vesca). Si Gu, et al. Plant Biotechnol J. 2025 Nov;23(11). PMC12576436, F7

Caption: The proposed model of Hippo signalling pathway in organ size control in woodland strawberry (Fragaria vesca). The FvM4K1 regulates organ size and this depends on its kinase activity. In its active form (Hippo on, left panel), FvM4K1 interacts with and phosphorylates Hippo pathway components, such as MOB1s, a process facilitated by autophosphorylation of FvM4K1 at Thr396. FvM4K1 may also interact with and phosphorylate the NDR family proteins aided by the phosphorylated FvMOB1s. This leads to the activation of transcription factors which enter the nucleus where they can trigger the transcription of genes involved in cell proliferation, resulting in larger strawberry fruits and other organs. However, when this pathway is off (right panel), FvM4K1 is unable to autophosphorylate (T396A) and/or does not have kinase activity (K296E, kinase dead). Therefore, interaction and trans‐phosphorylation of FvMOB1s and other Hippo pathway components cannot be achieved, genes controlling cell size and number are not activated, thus the observed smaller organ size in strawberry
